4alpha-methyl-14alpha-hydroxymethyl-5alpha-cholesta-8,24-dien-3beta-ol (cpd46772) in ModelSEED biochemistry

formula C29H48O2, charge 0, mass 428.697; SMILES CC(C)=CCC[C@@H](C)[C@H]1CC[C@@]2(CO)C3=C(CC[C@]12C)[C@@]1(C)CC[C@H](O)[C@@H](C)[C@@H]1CC3; InChIKey FCBZHKUEDRJCAS-HUWKDVIGSA-N

MetaCyc CPD-22765

Formed in:
- O2 + Reduced flavin + 29-norlanosterol <=> H2O + H+ + Flavin + 4alpha-methyl-14alpha-hydroxymethyl-5alpha-cholesta-8,24-dien-3beta-ol (rxn59523)
Consumed in:
- O2 + Reduced flavin + 4alpha-methyl-14alpha-hydroxymethyl-5alpha-cholesta-8,24-dien-3beta-ol <=> 2 H2O + H+ + Flavin + 14alpha-formyl-4alpha-methyl-5alpha-cholesta-8,24-dien-3beta-ol (rxn60287)